Organism: Homo sapiens
Modification: phosphorylation

Substrates and sites (the sources may list a subunit or partner of the modifying enzyme):
- ELK1: Ser383 [HPRD, KEA, PhosphoSite, SIGNOR, Sparser, phosphoELM; PMID 11145955, 11309409, 12665513, 12947314, 15782123, 8262053, 8548291, 8887554, 9130707]
- MAP2K3: Ser218 [NCI-PID, SIGNOR; PMID 11279118, 17396146, 9786855]
- MAP2K6: Ser207 [NCI-PID, SIGNOR; PMID 11279118, 17396146, 9786855]
- RND3: Ser210 [PhosphoSite]; Ser218 [PhosphoSite]; Ser240 [PhosphoSite]
- [this protein]: Ser181 [PhosphoSite]

Enzyme: TAOK2
Protein name: Serine/threonine-protein kinase TAO2